biotin biosynthesis from 8-amino-7-oxononanoate I

Organism: Escherichia coli K-12 MG1655
Source: EcoCyc 27.1

Reaction steps:
1. S-adenosyl-L-methionine + 8-amino-7-oxononanoate <=> S-adenosyl-4-methylthio-2-oxobutanoate + 7,8-diaminopelargonate (EC 2.6.1.62; DAPASYN-RXN)
   enzyme: 7,8-diaminopelargonic acid synthase, encoded by bioA (b0774); cofactors: pyridoxal 5'-phosphate; inhibited by adenine (noncompetitive), adenosine (competitive), 8-amino-7-oxononanoate (competitive), S-adenosyl-L-(2 hydroxyl-4-methylthio)butanoate (competitive), S-adenosyl-L-ethionine (noncompetitive), amiclenomycin (irreversible), 8-keto-7-aminoperlagonate (noncompetitive); Km 7,8-diaminopelargonate 1 µM, 8-keto-7-aminoperlagonate 1000 µM, S-adenosyl-L-methionine 300 µM, 8-amino-7-oxononanoate 1.2 µM, 8-amino-7-oxononanoate 2 µM, S-adenosyl-L-methionine 150 µM, S-adenosyl-L-methionine 200 µM; kcat 7,8-diaminopelargonate 0.79 /s, S-adenosyl-L-methionine 0.016 /s, 8-amino-7-oxononanoate 0.013 /s, 8-amino-7-oxononanoate 0.283 /s; evidence: experimental, PMID 374976, 14567709, 14599009, 16042602, 4945185, 1092681, 1092682, 12379100, 14756557. Note: The Km for the alternative substrate 8-keto-7-aminopelargonic acid is 1000-fold higher than the Km for the natural substrate 7-keto-8-aminopelargonic acid [PMID 1092682]. It is not clear whether the S-adenosyl-4-methylthio-2-oxobutanoate by-product is excreted or broken down further to form 5-methylthioadenosine and 2-oxo-3-butenoic acid (as observed by [PMID 1092681]) in vitro.
2. CO2 + 7,8-diaminopelargonate + ATP => 3 H+ + dethiobiotin + phosphate + ADP (EC 6.3.3.3; DETHIOBIOTIN-SYN-RXN)
   enzyme: dethiobiotin synthetase, encoded by bioD (b0778); cofactors: Mg2+; inhibited by ADP (competitive); Km ATP 0.39 µM, 7,8-diaminopelargonate 0.25 µM, ATP 0.17 µM, 7,8-diaminopelargonate 1.3 µM, ATP 5 µM, ATP 0.4 µM, 7,8-diaminopelargonate 0.3 µM; kcat 7,8-diaminopelargonate 0.0621667 /s, 7,8-diaminopelargonate 0.0483333 /s, 7,8-diaminopelargonate 0.036 /s, ATP 0.0291667 /s; evidence: experimental, PMID 374977, 4921568, 7669755, 34597430, 9125495
   enzyme: dethiobiotin synthetase, encoded by bidA (b1593); Km 7,8-diaminopelargonate 0.5 µM, ATP 0.34 µM; kcat 7,8-diaminopelargonate 0.0326667 /s, ATP 0.024 /s; evidence: experimental, PMID 34597430
3. S-adenosyl-L-methionine + S-sulfanyl-[sulfur-acceptor] + dethiobiotin + 2 reduced [2Fe-2S] ferredoxin + H+ => an unsulfurated sulfur acceptor + 9-mercaptodethiobiotin + 5'-deoxyadenosine + L-methionine + 2 oxidized [2Fe-2S] ferredoxin (RXN-17472)
   part of the overall reaction 2 S-adenosyl-L-methionine + S-sulfanyl-[sulfur-acceptor] + dethiobiotin + 2 reduced [2Fe-2S] ferredoxin => an unsulfurated sulfur acceptor + biotin + 2 5'-deoxyadenosine + 2 L-methionine + 2 oxidized [2Fe-2S] ferredoxin
   enzyme: biotin synthase, encoded by bioB (b0775); cofactors: [2Fe-2S] iron-sulfur cluster, [4Fe-4S] iron-sulfur cluster; inhibited by L-methionine, S-adenosyl-L-homocysteine, sinefungin, 5'-deoxyadenosine; Km S-adenosyl-L-methionine 10 µM, dethiobiotin 2 µM; kcat dethiobiotin 0.00385833 /s, dethiobiotin 3.83333e-05 /s, dethiobiotin 0.0007 /s; evidence: experimental, PMID 17014080, 19328201, 1369072, 8142361, 18690713, 20961145, 15610037, 19199517, 11686925. Note: While both 5'-deoxyadenosine and L-methionine inhibit the enzyme moderately, a combination of both in equimolar concentrations cooperatively inhibit biotin synthase. The in vivo concentration of 5'-deoxyadenosine is likely sufficiently low that this inhibition is not physiologically relevant [PMID 20961145].
4. S-adenosyl-L-methionine + 9-mercaptodethiobiotin => biotin + 5'-deoxyadenosine + L-methionine + H+ (RXN-17473)
   part of the overall reaction 2 S-adenosyl-L-methionine + S-sulfanyl-[sulfur-acceptor] + dethiobiotin + 2 reduced [2Fe-2S] ferredoxin => an unsulfurated sulfur acceptor + biotin + 2 5'-deoxyadenosine + 2 L-methionine + 2 oxidized [2Fe-2S] ferredoxin
   enzyme: biotin synthase, encoded by bioB (b0775); cofactors: [2Fe-2S] iron-sulfur cluster, [4Fe-4S] iron-sulfur cluster; inhibited by L-methionine, S-adenosyl-L-homocysteine, sinefungin, 5'-deoxyadenosine; Km S-adenosyl-L-methionine 10 µM, dethiobiotin 2 µM; kcat dethiobiotin 0.00385833 /s, dethiobiotin 3.83333e-05 /s, dethiobiotin 0.0007 /s; evidence: experimental, PMID 17014080, 19328201, 1369072, 8142361, 18690713, 20961145, 15610037, 19199517, 11686925. Note: While both 5'-deoxyadenosine and L-methionine inhibit the enzyme moderately, a combination of both in equimolar concentrations cooperatively inhibit biotin synthase. The in vivo concentration of 5'-deoxyadenosine is likely sufficiently low that this inhibition is not physiologically relevant [PMID 20961145].

Genes (6): bioA, bioD, bidA, bioB, thiS, fdx

Identifier: PWY0-1507
Synonyms: biotin biosynthesis from 7-keto-8-aminopelargonate
Pathway class: Biotin Biosynthesis
Part of: biotin biosynthesis I
Linked pathways: 8-amino-7-oxononanoate -> 8-amino-7-oxononanoate biosynthesis I
Evidence: experimental
References: PMID 20693992

Summary:
Biotin is an essential cofactor for carboxyl group transfer enzymes such as acetyl-CoA carboxylase complex, and is required by all forms of life. 

Despite the importance and prevalance of biotin, its detailed biosynthetic pathway remained enigmatic for over 70 years. The first complete pathway for biotin synthesis was suggested for its synthesis in E. coli [PMID 20693992].

Biotin consists of two fused heterocyclic rings and a pentanoate side chain, derived from a pimelate-like structure. The early steps of the pathway describe the synthesis of the precursor pimelate, and are described in the pathway 8-amino-7-oxononanoate biosynthesis I. The late steps of the pathway, which are responsible for forming the two rings in the structure of biotin, are described here.

The first step in this part of the pathway involves the unusual use of the common methyl-group donor S-adenosyl-L-methionine as an amino-group donor, a reaction catalyzed by the bioA-encoded adenosylmethionine-8-amino-7-oxononanoate aminotransferase [PMID 1092681, 1092682, 12379100]. This product of this reaction, 7,8-diaminopelargonate, is the target of a unique carboxylase, the bioD-encoded dethiobiotin synthetase. This enzye catalyzes the first ring closure by a carboxylation reaction that does not require biotin as a prosthetic group, forming dethiobiotin [PMID 4921568].

The ultimate step in the pathway is catalyzed by biotin synthase, encoded by bioB. This enzyme inserts a sulfur atom between C6 and C9 of dethiobiotin in a S-adenosyl-L-methionine-dependent reaction. It has not been possible to reconstitute a catalytic reaction of this enzyme in vitro, and there is some uncertainty regarding the reaction mechanism, cofactor requirements, and the source of the sulfur atom [PMID 15850974]. However, recent experiments have suggested that a [2Fe-2S] iron-sulfur cluster of the enzyme is the source of the sulfur atom. Consistent with its proposed role as the sulfur donor, degradation of the [2Fe-2S] cluster [PMID 14967042] as well as exchange of sulfur atoms between the [2Fe-2S] and [4Fe-4S] clusters [PMID 16533066] is observed during turnover of the enzyme.
